UPB1 (Homo sapiens): relations recorded in PathBank
Pathway Commons derived these pairs by rule from the database's reactions. Any PMIDs belong to those reactions, and may not test the pair.

UPB1 catalyses a step that follows the step catalysed by ADA; AMPD1; ASRGL1; CTH; DCTD; FTCD; GDA; GMPR; GNPDA1; HAL; MAOA; SDS.
UPB1 catalyses a step that precedes the step catalysed by ADA; AMPD1; AQP8; ASRGL1; CARNS1 [PMID 11508704, 15385443, 20097752]; FTCD; GMPR [PMID 11508704]; GMPS; HAL; SDS.